MNXR164414: RXN-9036.c.metaexp.CPD-12575_CPD-9488

Reaction: hederagenin + UDP-alpha-D-glucose = UDP + hederagenin 28-O-beta-D-glucopyranoside
Mass and charge balanced.
Compounds:
- hederagenin (MNXM105510; chebi:140466), C30H47O4, charge -1, SMILES CC1(C)CC[C@]2(C(=O)[O-])CC[C@]3(C)C(=CC[C@@H]4[C@@]5(C)CC[C@H](O)[C@@](C)(CO)[C@@H]5CC[C@]43C)[C@@H]2C1
- UDP-alpha-D-glucose (MNXM1364019; chebi:58885), C15H22N2O17P2, charge -2, SMILES O=C1C=CN([C@@H]2O[C@H](COP(=O)([O-])OP(=O)([O-])O[C@H]3O[C@H](CO)[C@@H](O)[C@H](O)[C@H]3O)[C@@H](O)[C@H]2O)C(=O)N1
- UDP (MNXM1102128; chebi:58223), C9H11N2O12P2, charge -3, SMILES O=C1C=CN([C@@H]2O[C@H](COP(=O)([O-])OP(=O)([O-])[O-])[C@@H](O)[C@H]2O)C(=O)N1
- hederagenin 28-O-beta-D-glucopyranoside (MNXM55959; chebi:67947), C36H58O9, charge 0, SMILES CC1(C)CC[C@]2(C(=O)O[C@@H]3O[C@H](CO)[C@@H](O)[C@H](O)[C@H]3O)CC[C@]3(C)C(=CC[C@@H]4[C@@]5(C)CC[C@H](O)[C@@](C)(CO)[C@@H]5CC[C@]43C)[C@@H]2C1
EC numbers: 2.4.1; 2.4.1.-

The same reaction in each source database:
- MetaCyc RXN-19686: UDP-alpha-D-glucose + hederagenin => hederagenin-28-O-beta-D-glucoside + UDP
- ModelSEED rxn37398 (RXN-9036.c.metaexp.CPD-12575_CPD-9488): UDP-glucose + H+ + (3-beta,4-alpha)-3,23-Dihydroxyolean-12-en-28-oic acid = UDP + 28-Glc-hederagenin
